RHEA:18053: aryldialkylphosphatase

Enzyme classification: EC 3.1.8.1, aryldialkylphosphatase
Equation: paraoxon + H2O = diethylphosphate + 4-nitrophenol + 2 H(+)
Participants:
- paraoxon: CHEBI:27827; formula C10H14NO6P, charge 0; SMILES CCOP(=O)(OCC)Oc1ccc([N+](=O)[O-])cc1
- H2O [water]: CHEBI:15377; formula H2O, charge 0; SMILES O
- diethylphosphate [diethylphosphate(1−)]: CHEBI:140537; formula C4H10O4P, charge -1; SMILES CCOP(=O)([O-])OCC
- 4-nitrophenol [4-nitrophenolate]: CHEBI:57917; formula C6H4NO3, charge -1; SMILES O=[N+]([O-])c1ccc([O-])cc1
- 2 x H(+) [hydron]: CHEBI:15378; formula H, charge 1; SMILES [H+]
Reaction SMILES (left to right): CCOP(=O)(OCC)OC1=CC=C([N+](=O)[O-])C=C1.[H]O[H]>>CCOP(=O)([O-])OCC.O=[N+]([O-])C1=CC=C([O-])C=C1.[H+].[H+]
Status: approved, chemically balanced.
Gene Ontology function: GO:0004063 aryldialkylphosphatase activity
Cross-references: MetaCyc RXN-8746; KEGG R05548

Enzymes curated in Swiss-Prot (2 proteins, 2 organisms):
- Saccharolobus solfataricus (Sulfolobus solfataricus): are, Arylesterase (B5BLW5; experimental; PMID:18931117)
- Saccharolobus solfataricus (strain ATCC 35092 / DSM 1617 / JCM 11322 / P2) (Sulfolobus solfataricus): php, Aryldialkylphosphatase (Q97VT7; experimental; PMID:15909078)

Literature: PMID:15909078, PMID:18931117
